Pathway figure: Molecular mechanisms of plant-derived exosome-like nanovesicles (PDELNs) in the treatment of colitis
Paper: Biogenesis, preparation, characterization, therapeutic mechanisms and safety evaluation of plant-derived exosome-like nanovesicles in the treatment of ulcerative colitis. Cailan Li, et al. J Nanobiotechnology. 2026;24(NA). PMC13130446, F5
Text mining of the figure suggests these Homo sapiens genes: CXCL2, CD4, SMAD2, SMAD4, NLRP3, SMAD3, CORT, CDH1, MPO, IFNG

Caption: Molecular mechanisms of plant-derived exosome-like nanovesicles (PDELNs) in the treatment of colitis. (A) Regulation of gut microbiota. PDELNs alleviate colitis by regulating gut microbiota, characterized by a reduction in pathogenic bacteria and an increase in beneficial bacteria, which in turn elevated the levels of short-chain fatty acids (SCFAs); (B) Suppression of inflammation. PDELNs ameliorate colitis by suppressing inflammatory responses through the inhibition of multiple signaling pathways, including NF-κB, NLRP3, and MAPK; (C) Modulation of immune response. PDELNs mitigate colitis by modulating immune response through promoting the transformation of M1 macrophages to M2 macrophages, inhibiting Th17 and Th1t cells, and increasing Tregs cells; (D) Restoration of intestinal homeostasis. PDELNs relieve colitis by restoring intestinal barrier function, inhibiting oxidative damage, and activating autophagy. Symbols:↓, Decrease;↑, Increase; ⊥: Inhibit
